A lipid-related gene of Macaca mulatta (LIPID MAPS Proteome Database).

GO function: hydrolase activity (IEA)
Domains: Alpha/Beta hydrolase fold; Alpha/beta hydrolase fold-1

This is ABHD4, abhydrolase domain containing 4 (Macaca mulatta).